Pathway figure: Experimental design and overall conclusion of this study
Paper: Multi-Omics Platforms Reveal Synergistic Intestinal Toxicity in Tilapia from Acute Co-Exposure to Polystyrene Microplastics, Sulfamethoxazole, and BDE153. Yao Zheng, et al. Int J Mol Sci. 2025 Sep;26(17). PMC12428910, F8
Text mining of the figure suggests these Homo sapiens genes: IGF2R, PRKCZ, MBTPS1, CANX, PDIA6, SEC61G, FGFR4, FAS, TNF, LPL, TG

Caption: The experimental design and overall conclusion of this study. The biomarkers (left) and enriched KEGG pathways (right) in transcriptome, proteome, and fecal metabolome are ordered in the black dashed box for the comparison of “MP+SMZ vs. SMZ”. The blue dashed box reveals the biomarkers and pathways in the comparison of “MP+BDE vs. BDE”. The shared histological changes, enzymatic activities between the comparison of “MP+SMZ vs. SMZ” and “MP+BDE vs. BDE” are shown in the yellow box. “↑” and “↓” stand for the up- and down-regulated ones
